EGFR-Mutated Non-Small Cell Lung Cancer and Resistance to Immunotherapy: Role of the Tumor Microenvironment
EGFR-Mutated Non-Small Cell Lung Cancer and Resistance to Immunotherapy: Role of the Tumor Microenvironment. Clelia Madeddu, et al. Int J Mol Sci. 2022 Jun;23(12):6489. PMC9224267, F2

Role of tumor microenvironment in EGFR-mutated NSCLC in influencing resistance pathways to targeted TKI treatment and potential targets for immunotherapy. EGFR mutations are associated with immunosuppressive TME, lower tumor-mutation burden (TMB), and increased PD-L1 expression. EGFR mutations may promote cancer immune escape through modulation of the PD-1/PD-L1 pathway, which in turn determine T-cells inactivity and/or exhaustion. This also leads to EGFR-TKI resistance. In addition, EGFR mutations influence several TME components, such as tumor-infiltrating lymphocytes (TILs), Tregs, MDSCs, TAMs, and immunoregulatory/proinflammatory cytokines, i.e., IL-6. The latter, through the activation of the STAT-3 intracellular pathway, contribute to tumor growth and resistance to targeted therapies. Abbreviations: AKT—serine-threonine kinase; EGFR, epidermal growth factor receptor; ERK—extracellular signal-regulated kinase; IL—Interleukin; JAK—Janus kinase; MHC—major histocompatibility complex; MEK—mitogen-activated protein kinase; MDSC—myeloid-derived suppressor cells; NF-kB, nuclear factor kappa B; PI3K—phosphatidylinositol-4,5-bisphosphate 3-kinase; PD-1—programmed death; PD-L1—programmed death ligand-1; TKI—Tyrosine kinase inhibitors; Treg—regulatory T-cell; STAT3—signal transducer and activator of transcription 3; TCR—T-cell receptor; TMB—tumor mutational burden. Created with BioRender.com (https://biorender.com/, accessed on 17 May 2022).

Automatic matches of the figure's words to Homo sapiens gene names (unchecked): TAM, STAT3, EGFR
